Comparative Review of Brucellosis in Small Domestic Ruminants
Comparative Review of Brucellosis in Small Domestic Ruminants. Carlos Alberto Rossetti, et al. Front Vet Sci. 2022;9:887671. PMC9133814, F2

Pathogenesis of B. melitensis infection in small ruminants. (A) B. melitensis infects small ruminants mainly via the alimentary tract. Once in the oral cavity, B. melitensis enters through the mucosa or the oro- and nasopharyngeal tonsils (Waldeyer's ring) and colonizes, proliferates and persists in the lymph nodes (LNs) of the head (i.e., mandibular, parotid, and lateral and medial retropharyngeal LNs). Failure to eliminate B. melitensis on this primary line of defense results in escape of the bacteria through the efferent lymphatic vessels to the distal LN or via blood to the general circulation. In pregnant females, B. melitensis colonizes placenta and induces abortion or stillbirth. Brucella melitensis also has affinity for lactating udder. Significant numbers of B. melitensis are excreted in vaginal discharges, aborted fetus, placenta and milk. (B) Illustration of histological structure of tonsils. B. melitensis is first seen in the lumen of the oral cavity. Subsequently, B. melitensis colonizes the crypts and invade through reticular epithelium. (C) Reticular epithelium is composed of scattered M cells (M; green), lymphoid cells and the epithelial cell types (E). M cells endocytose B. melitensis from the lumen, after which transcytosis and basolateral release occurs. Immediately, the agent is up taken by resident antigen presenting cells, i.e., macrophages (MØ) and dendritic cells (DC), which in turn activate the immune response in the underlying lymphoid follicles. MØs and DCs traffic B. melitensis to other sites in the body or back through the reticular epithelium to the mucosal surface. (D) Schematic representation of B. melitensis intracellular trafficking in macrophages and evasion of killing. Following lipid rafts (LR)—and the prion protein (PrPc)—mediated internalization, B. melitensis is contained in an early vacuole (BCV: Brucella containing vacuole). This early vacuole sequentially interacts with cellular organelles (early and late endosomes, and lysosomes) and transiently acquires different markers (EEA1, Rab5, LAMP1, Rab7) in a VirB dependent-mechanism regulated by the pathogen effector proteins. To reach the replicative niche, BCV-LAMP1+ interacts with ER exit sites (ERES), and generates an ER-derived organelle permissive for B. melitensis replication (ER-Replicative BCV). Vacuoles containing VirB-deficient B. melitensis undergo phagolysosomal degradation. Spontaneous rough mutant generation might help parental pathogen release from infected MØ through lytic or non-lytic mechanisms, and the process repeats in other professional phagocytic cells. (E) Diagram of ruminant placentome with enlargement of one caruncular septa. Brucella invades placenta via maternal capillaries (MC). Extravasated (EV) maternal blood at the tip of the caruncular septa, along with B. melitensis, is phagocytosed by erythrophagocytic trophoblasts (ET). From these cells, B. melitensis spread infection to adjacent chorioallantoic trophoblasts (CAT). UL: Uterine lumen, EE: Endometrial epithelium, CAM: Chorioallantoic membrane. (F) Schematization of a complete cycle of B. melitensis-infected chorioallantoic trophoblast (CAT). 1: B. melitensis (B, red circles) adheres to the plasmatic membrane of CAT; 2: the bacteria are internalized and initial intracellular replication occurs; 3–4: Massive intracellular multiplication of the agent; 5: Apoptosis of CAT and release of huge number of B. melitensis. The cycle of endocytosis, intracellular replication and programmed cell death continues. CAM, Chorioallantoic membrane; AE, Allantoic ephitelium. (G) Schematic representation of B. melitensis intracellular trafficking in chorioallantioic trophoblasts. Trophoblasts invasion of B. melitensis is mediated by heat shock cognate protein 70 (Hsc70) and Ezrin. From this point until reaching of the replicative niche, intracellular trafficking is similar than that reported in macrophages (i.e., BCV goes from early BCV -red- to intermediate BCV -green- and to replicative BCV). Intracellular presence of Brucella induces ER stress that triggers production of the pro-inflammatory cytokines in a nucleotide-binding oligomerization domain (NOD) 1/2—dependent manner via activation of NF-kb pathway, and activates caspase pathway leading to chorioallantoic trophoblast apoptosis. These molecular responses of B. melitensis-infected trophoblasts may contribute to better understanding the pathogenesis of placentitis and abortion in small ruminant brucellosis.
